Organism: Homo sapiens

Receptors in cell-cell communication lists:
1. xxx: listed by Kirouac 2010

Ligand: latent transforming growth factor beta binding protein 1 (LTBP1)